Curated chemical-gene interactions, Comparative Toxicogenomics Database
Organism: organism not stated

The compound results in decreased activity of protein:
- COMT (PMID 10762340)

Interactions in context:
- [the compound results in decreased activity of COMT protein] which results in increased abundance of Levodopa (PMID 12588639)

Compound: entacapone (MeSH C071192)
